GPI19 (SGD:S000002845)
Organism: Saccharomyces cerevisiae S288C
Type: Gene Ontology causal activity model

Annotated activities:
- GPI19 acts in GPI anchor biosynthetic process [mutant phenotype: PMID 16278447]
Other statements:
- GPI19 (contributes to UDP-glycosyltransferase activity) [mutant phenotype: PMID 16278447]
- GPI19 (located in endoplasmic reticulum membrane) [direct assay: PMID 16278447]
- GPI19 (located in endoplasmic reticulum) [high throughput direct assay: PMID 14562095]
- GPI19 (located in nuclear envelope) [high throughput direct assay: PMID 14690591]
- GPI19 (part of glycosylphosphatidylinositol-N-acetylglucosaminyltransferase (GPI-GnT) complex) [physical interaction: PMID 16278447]